Anteisoheptadecanoyllysylphophatidylglycerol (cpd15786) in ModelSEED biochemistry

formula C46H92N2O11P, charge 1, mass 879.0

Formed in:
- ATP + L-Lysine + Dianteisoheptadecanoylphosphatidylglycerol <=> PPi + AMP + Anteisoheptadecanoyllysylphophatidylglycerol (rxn10329)
Consumed in:
- 0.01816 phosphatidylethanolamine ditetradecanoyl + 0.07327 phosphatidylethanolamine dihexadecanoyl + 0.02483 phosphatidylethanolamine dioctadecanoyl + 0.005699 Phosphatidylglycerol ditetradecanoyl + 0.02308 Phosphatidylglycerol dihexadecanoyl + 0.007846 Phosphatidylglycerol dioctadecanoyl + 0.05369 Diisoheptadecanoylphosphatidylethanolamine + 0.1262 Dianteisoheptadecanoylphosphatidylethanolamine + 0.008684 Diisotetradecanoylphosphatidylethanolamine + 0.1459 Diisopentadecanoylphosphatidylethanolamine + 0.2473 Dianteisopentadecanoylphosphatidylethanolamine + 0.0341 Diisohexadecanoylphosphatidylethanolamine + 0.008709 Triglucosyl-1,2 dipalmitoylglycerol + 0.002095 Triglucosyl-1,2 dimyristoylglycerol + 0.003029 Triglucosyl-1,2 distearoylglycerol + 0.006468 Triglucosyl-1,2 diisoheptadecanoylglycerol + 0.0152 Triglucosyl-1,2 dianteisoheptadecanoylglycerol + 0.001002 Triglucosyl-1,2 diisotetradecanoylglycerol + 0.0171 Triglucosyl-1,2 diisopentadecanoylglycerol + 0.02897 Triglucosyl-1,2 dianteisopentadecanoylglycerol + 0.004053 Triglucosyl-1,2 diisohexadecanoylglycerol + 0.01694 Diisoheptadecanoylphosphatidylglycerol + 0.03982 Dianteisoheptadecanoylphosphatidylglycerol + 0.002726 Diisotetradecanoylphosphatidylglycerol + 0.04589 Diisopentadecanoylphosphatidylglycerol + 0.07776 Dianteisopentadecanoylphosphatidylglycerol + 0.01074 Diisohexadecanoylphosphatidylglycerol + 0.01447 Diglucosyl-1,2 dipalmitoylglycerol + 0.003517 Diglucosyl-1,2 dimyristoylglycerol + 0.004989 Diglucosyl-1,2 distearoylglycerol + 0.0107 Diglucosyl-1,2 diisoheptadecanoylglycerol + 0.02515 Diglucosyl-1,2 dianteisoheptadecanoylglycerol + 0.001682 Diglucosyl-1,2 diisotetradecanoylglycerol + 0.02855 Diglucosyl-1,2 diisopentadecanoylglycerol + 0.04838 Diglucosyl-1,2 dianteisopentadecanoylglycerol + 0.006735 Diglucosyl-1,2 diisohexadecanoylglycerol + 0.01119 Monoglucosyl-1,2 dipalmitoylglycerol + 0.00276 Monoglucosyl-1,2 dimyristoylglycerol + 0.003807 Monoglucosyl-1,2 distearoylglycerol + 0.008216 Monoglucosyl-1,2 diisoheptadecanoylglycerol + 0.01931 Monoglucosyl-1,2 dianteisoheptadecanoylglycerol + 0.00132 Monoglucosyl-1,2 diisotetradecanoylglycerol + 0.02224 Monoglucosyl-1,2 diisopentadecanoylglycerol + 0.03768 Monoglucosyl-1,2 dianteisopentadecanoylglycerol + 0.005208 Monoglucosyl-1,2 diisohexadecanoylglycerol + 0.002845 Palmitoyllysylphophatidylglycerol + 0.0006934 Myristoyllysylphophatidylglycerol + 0.0009777 Stearoyllysylphophatidylglycerol + 0.0021 Isoheptadecanoyllysylphophatidylglycerol + 0.004935 Anteisoheptadecanoyllysylphophatidylglycerol + 0.0003316 Isotetradecanoyllysylphophatidylglycerol + 0.005621 Isopentadecanoyllysylphophatidylglycerol + 0.009523 Anteisopentadecanoyllysylphophatidylglycerol + 0.001324 Isohexadecanoyllysylphophatidylglycerol + 0.0005977 Palmitoylcardiolipin (B. subtilis) + 0.0001484 Myristoylcardiolipin (B. subtilis) + 0.0002022 Stearoylcardiolipin (B. subtilis) + 0.0004375 Isoheptadecanoylcardiolipin (B. subtilis) + 0.001028 Anteisoheptadecanoylcardiolipin (B. subtilis) + 0.001192 Isopentadecanoylcardiolipin (B. subtilis) + 0.002019 Anteisopentadecanoylcardiolipin (B. subtilis) + 0.0002781 Isohexadecanoylcardiolipin (B. subtilis) <=> Lipid composition of B. subtilis (rxn10201)
- 0.0115188 Phosphatidylglycerol ditetradecanoyl + 0.0466491 Phosphatidylglycerol dihexadecanoyl + 0.0158583 Phosphatidylglycerol dioctadecanoyl + 0.0176025 Triglucosyl-1,2 dipalmitoylglycerol + 0.00423439 Triglucosyl-1,2 dimyristoylglycerol + 0.00612218 Triglucosyl-1,2 distearoylglycerol + 0.0130731 Triglucosyl-1,2 diisoheptadecanoylglycerol + 0.0307221 Triglucosyl-1,2 dianteisoheptadecanoylglycerol + 0.00202523 Triglucosyl-1,2 diisotetradecanoylglycerol + 0.0345623 Triglucosyl-1,2 diisopentadecanoylglycerol + 0.0585539 Triglucosyl-1,2 dianteisopentadecanoylglycerol + 0.00819188 Triglucosyl-1,2 diisohexadecanoylglycerol + 0.0342389 Diisoheptadecanoylphosphatidylglycerol + 0.0804838 Dianteisoheptadecanoylphosphatidylglycerol + 0.00550976 Diisotetradecanoylphosphatidylglycerol + 0.0927524 Diisopentadecanoylphosphatidylglycerol + 0.157168 Dianteisopentadecanoylphosphatidylglycerol + 0.0217076 Diisohexadecanoylphosphatidylglycerol + 0.0292466 Diglucosyl-1,2 dipalmitoylglycerol + 0.00710852 Diglucosyl-1,2 dimyristoylglycerol + 0.0100837 Diglucosyl-1,2 distearoylglycerol + 0.0216267 Diglucosyl-1,2 diisoheptadecanoylglycerol + 0.0508329 Diglucosyl-1,2 dianteisoheptadecanoylglycerol + 0.00339964 Diglucosyl-1,2 diisotetradecanoylglycerol + 0.057705 Diglucosyl-1,2 diisopentadecanoylglycerol + 0.0977851 Diglucosyl-1,2 dianteisopentadecanoylglycerol + 0.0136127 Diglucosyl-1,2 diisohexadecanoylglycerol + 0.0226171 Monoglucosyl-1,2 dipalmitoylglycerol + 0.00557848 Monoglucosyl-1,2 dimyristoylglycerol + 0.00769467 Monoglucosyl-1,2 distearoylglycerol + 0.0166061 Monoglucosyl-1,2 diisoheptadecanoylglycerol + 0.0390292 Monoglucosyl-1,2 dianteisoheptadecanoylglycerol + 0.00266797 Monoglucosyl-1,2 diisotetradecanoylglycerol + 0.0449513 Monoglucosyl-1,2 diisopentadecanoylglycerol + 0.0761584 Monoglucosyl-1,2 dianteisopentadecanoylglycerol + 0.0105264 Monoglucosyl-1,2 diisohexadecanoylglycerol + 0.00575028 Palmitoyllysylphophatidylglycerol + 0.00140149 Myristoyllysylphophatidylglycerol + 0.00197612 Stearoyllysylphophatidylglycerol + 0.0042445 Isoheptadecanoyllysylphophatidylglycerol + 0.00997457 Anteisoheptadecanoyllysylphophatidylglycerol + 0.000670226 Isotetradecanoyllysylphophatidylglycerol + 0.0113611 Isopentadecanoyllysylphophatidylglycerol + 0.0192478 Anteisopentadecanoyllysylphophatidylglycerol + 0.00267606 Isohexadecanoyllysylphophatidylglycerol + 0.00120806 Palmitoylcardiolipin (B. subtilis) + 0.000299945 Myristoylcardiolipin (B. subtilis) + 0.000408685 Stearoylcardiolipin (B. subtilis) + 0.00088427 Isoheptadecanoylcardiolipin (B. subtilis) + 0.00207778 Anteisoheptadecanoylcardiolipin (B. subtilis) + 0.00240926 Isopentadecanoylcardiolipin (B. subtilis) + 0.00408078 Anteisopentadecanoylcardiolipin (B. subtilis) + 0.000562093 Isohexadecanoylcardiolipin (B. subtilis) <=> Lipid composition of B. subtilis (rxn13568)